Organism: Nitratidesulfovibrio vulgaris (strain DSM 19637 / Miyazaki F) (Desulfovibrio vulgaris)

Member: Elongation factor P, gene efp (DvMF_0372), UniProt B8DJK7
  Location: Cytoplasm
  Function: Involved in peptide bond synthesis. Stimulates efficient translation and peptide-bond synthesis on native or reconstituted 70S ribosomes in vitro. Probably functions indirectly by altering the affinity of the ribosome for aminoacyl-tRNA, thus increasing their reactivity as acceptors for peptidyl transferase.
  Evidence for the pathway: by sequence model

Pathway: polypeptide chain elongation (protein biosynthesis) in Nitratidesulfovibrio vulgaris (strain DSM 19637 / Miyazaki F) (Desulfovibrio vulgaris).
